RHEA:49368: 19-(4-hydroxyphenyl)nonadecanoate + ATP + H(+) = 19-(4-hydroxyphenyl)nonadecanoyl-5'-AMP + diphosphate

Participants:
- 19-(4-hydroxyphenyl)nonadecanoate: CHEBI:91236; formula C25H41O3, charge -1; SMILES O=C([O-])CCCCCCCCCCCCCCCCCCc1ccc(O)cc1
- ATP [ATP(4−)]: CHEBI:30616; formula C10H12N5O13P3, charge -4; SMILES Nc1ncnc2c1ncn2[C@@H]1O[C@H](COP(=O)([O-])OP(=O)([O-])OP(=O)([O-])[O-])[C@@H](O)[C@H]1O
- H(+) [hydron]: CHEBI:15378; formula H, charge 1; SMILES [H+]
- 19-(4-hydroxyphenyl)nonadecanoyl-5'-AMP [19-(4-hydroxyphenyl)nonadecanoyl-AMP(1−)]: CHEBI:91235; formula C35H53N5O9P, charge -1; SMILES Nc1ncnc2c1ncn2[C@@H]1O[C@H](COP(=O)([O-])OC(=O)CCCCCCCCCCCCCCCCCCc2ccc(O)cc2)[C@@H](O)[C@H]1O
- diphosphate [diphosphate(3−)]: CHEBI:33019; formula HO7P2, charge -3; SMILES O=P([O-])([O-])OP(=O)([O-])O
Reaction SMILES (left to right): O=C([O-])CCCCCCCCCCCCCCCCCCC1=CC=C(O)C=C1.NC1=NC=NC2=C1N=CN2[C@@H]1O[C@H](COP(=O)([O-])OP(=O)([O-])OP(=O)([O-])[O-])[C@@H](O)[C@H]1O.[H+]>>NC1=NC=NC2=C1/N=C\N2[C@@H]1O[C@H](COP(=O)([O-])OC(=O)CCCCCCCCCCCCCCCCCCC2=CC=C(O)C=C2)[C@@H](O)[C@H]1O.O=P([O-])([O-])OP(=O)([O-])O
Status: approved, chemically balanced.
Cross-references: MetaCyc RXN-17238; KEGG R11538
Comment: RHEA:49368 part of RHEA:55728

Literature: PMID:25561717, PMID:20553505
